Data on one enzyme class from the literature (BRENDA) (part 4 of 4)
Reaction: myo-inositol phosphate + H2O = myo-inositol + phosphate

Kalujnaia, S.; McVee, J.; Kasciukovic, T.; Stewart, A.J.; Cramb, G. A role for inositol monophosphatase 1 (IMPA1) in salinity adaptation in the euryhaline eel (Anguilla anguilla) (2010), FASEB J., 24, 3981-3991.
Organisms: Anguilla anguilla
Function: evolution (existence of three distinct evolutionary groups of enzyme: vertebrate IMPA1 proteins, vertebrate IMPA2 proteins and invertebrate IMPA proteins)
Expression: up-regulated (up to 17fold increases in mRNA expression and 2fold increases in protein abundance in major osmoregulatory tissues following transfer of fish to seawater)
Source tissue: gill; kidney
Subunits: x * 31000, about, sequence calculation; comparative structural modeling, overview
Molecular weight: 31000 Da (x * 31000, about, sequence calculation)
pH optimum: 7.4 (assay at)
Cloning: gene Impa1, DNA and amino acid sequence determination and analysis, quantitative real-time PCR expression analysis, and phylogenetic analysis,

Fujita, S.; Ohnishi, T.; Okuda, S.; Kobayashi, R.; Fukuno, S.; Furuta, D.; Kikuchi, T.; Yoshikawa, T.; Fujita, N. In silico study on the substrate binding manner in human myo-inositol monophosphatase 2 (2011), J. Mol. Model., 17, 2559-2567.
Organisms: Homo sapiens
Natural substrates and products: myo-inositol 1-phosphate + H2O -> myo-inositol + phosphate; myo-inositol 3-phosphate + H2O -> myo-inositol + phosphate; myo-inositol 4-phosphate + H2O -> myo-inositol + phosphate; myo-inositol 5-phosphate + H2O -> myo-inositol + phosphate; myo-inositol 6-phosphate + H2O -> myo-inositol + phosphate
Substrates and products: inositol 4-phosphate + H2O -> myo-inositol + phosphate (the inositol ring docks to the enzyme by forming four hydrogen bonds: the 2-OH group with Asp104, the 3-OH with Asp231, the 5-OH group with Thr106, and the 6-OH with the carbonyl group of main chain of Gly205); substrate binding structure of IMPA2, docking study on other myo-inositol monophosphates, overview. Common binding patterns: the non-bridging oxygen atom O9 coordinated Mg2+-3 and O8 coordinated both Mg2+-1 and Mg2+-2. The bridging oxygen atom coordinated Mg2+-2. No activity with inositol 2-phosphate; myo-inositol 3-phosphate + H2O -> myo-inositol + phosphate (the substrate shows a similar binding structure as inositol 5-phosphate); myo-inositol 5-phosphate + H2O -> myo-inositol + phosphate (myo-inositol 5-phosphate forms an electrostatic interaction between the metal ions and phosphate moiety, and the 2-OH group forms a hydrogen bond with the carbonyl group of Gln224, the 3-OH with the nitrogen atom of side chain of Gln224, and 4-OH with Asp231. The non-bridging oxygen O9 interacts with the 4-OH group, and the bridging oxygen O1 with Mg2+-2); myo-inositol 6-phosphate + H2O -> myo-inositol + phosphate (the substrate shows a similar binding structure as inositol 5-phosphate)
Metals and ions: Mg2+ (required for catalytic activity, the phosphate moiety coordinates three Mg2+ ions, and the inositol ring forms hydrogen bonds with the amino acids conserved in the family. 3D models of three- and two-Mg2+-ion bound myo-inositol monophosphatase 2, docking and binding structure analysis, detailed overview)
Subunits: dimer (2 * 32400, about, sequence calculation); IMPA2 structure analysis using IMPA1 crystal structure as a template, overview
Molecular weight: 32400 Da (2 * 32400, about, sequence calculation); 64900 Da (IMPA2, analytical ultracentrifugation)

Sato, Y.; Yazawa, K.; Yoshida, S.; Tamaoki, M.; Nakajima, N.; Iwai, H.; Ishii, T.; Satoh, S. Expression and functions of myo-inositol monophosphatase family genes in seed development of Arabidopsis (2011), J. Plant Res., 124, 385-394.
Organisms: Arabidopsis thaliana
Natural substrates and products: myo-inositol 3-phosphate + H2O -> myo-inositol + phosphate
Function: malfunction (the impl2 mutant has an embryo lethal phenotype, while the impl1 and vtc4 mutants do not); metabolism (myo-inositol monophosphatase catalyzes the dephosphorylation of myo-inositol 3-phosphate in the last step of myo-inositol biosynthesis. Expression of IMP genes is correlated with expression of the gene for myo-inositol polyphosphate 1-phosphatase, which is involved in the myo-inositol salvage pathway, suggesting a possible salvage pathway role in seed development. Moreover, the partial rescue of the impl2 phenotype by histidine application implies that IMPL2 is also involved in histidine biosynthesis during embryo development); physiological function (myo-inositol monophosphatase catalyzes the dephosphorylation of myo-inositol 3-phosphate in the last step of myo-inositol biosynthesis. Myo-inositol monophosphatase is also important in phosphate metabolism and is required for the biosynthesis of cell wall polysaccharides, phytic acid, and phosphatidylinositol)
Source tissue: cauline leaf; the tissue-specific expression patterns of IMP and VTC4 genes, IMPL1 GUS expression is observed in all tissues, IMPL2 GUS expression is comparatively strong in roots, but has little hypocotyl expression. Expression of genes VTC4, IMPL1, and IMPL2 during plant development, quantitative PCR, overview; root; rosette leaf; stem (flowering)
Cloning: genes IMPL2 and VTC4

Li, Z.; Stieglitz, K.; Shrout, A.; Wei, Y.; Weis, R.; Stec, B.; Roberts, M. Mobile loop mutations in an archaeal inositol monophosphatase: Modulating three-metal ion assisted catalysis and lithium inhibition (2010), Protein Sci., 19, 309-318.
Organisms: Methanocaldococcus jannaschii
Natural substrates and products: myo-inositol 1-phosphate + H2O -> myo-inositol + phosphate
Metals and ions: Mg2+ (the enzyme requires 5-10 mM Mg21 for optimum catalysis, three to four ions are tightly bound in the absence of ligands. Asp38 coordinates the third metal ion in the substrate complex, but with sufficient flexibility in the loop such that other acidic residues can position the Mg2+ in the active site in the absence of Asp38. Thermodynamic parameters for Mg2+ binding, overview); metal coordination and binding structures of MJ0109, metal 1 is coordinated by Asp84, Asp201, and two phosphate oxygens from substrate or product in a tetrahedral conformation. Metal 2 is coordinated by Asp84, Asp81, Glu65, a phosphate oxygen, and a water molecule. Metal 3 binding involves Asp38, detailed overview
Inhibitors (-): Ca2+; Li+ (specific mode of action for lithium inhibition in the IMPase superfamily, lithium ion inhibition of the archaeal IMPase is very poor with an IC50 of about 250 mM, mutant D38A enzyme has a dramatically enhanced sensitivity to Li+ with an IC50 of 12 mM); Mg2+ (tight binding of Mg2+ to the protein affects the secondary structure)
IC50: 12 mM for Li+ (mutant D38A, pH not specified in the publication, 85°C); 240 mM for Li+ (wild-type enzyme, pH not specified in the publication, 85°C)
Variants: D26A (site-directed mutagenesis, the mutant shows no significant change in the Mg2+ requirement for optimal activity); D38A (site-directed mutagenesis, the mutant shows an increased Km for Mg2+, but little effect on kcat compared to the wild-type enzyme, the mutant has a dramatically enhanced sensitivity to Li+ compared to the wild-type, with an IC50 of 12 mM. Electron density map for MJ0109 D38A mobile loop and active site with and without bound Li+, overview); E39A (site-directed mutagenesis, the mutant shows no significant change in the Mg2+ requirement for optimal activity); E41A (site-directed mutagenesis, the mutant shows no significant change in the Mg2+ requirement for optimal activity)
Temperature optimum: 85 °C (assay at)
Thermal stability: the archaeal IMPase is extremely stable and active over a wide temperature range
Crystal structure: MJ0109 with bound metal ions, Mg2+, Zn2+, or Mn2+, crystal structure analysis, PDB ID 1DK4

Stieglitz, K.A.; Johnson, K.A.; Yang, H.; Roberts, M.F.; Seaton, B.A.; Head, J.F.; Stec, B. Crystal structure of a dual activity IMPase/FBPase (AF2372) from Archaeoglobus fulgidus. The story of a mobile loop (2002), J. Biol. Chem., 277, 22863-22874.
Organisms: Archaeoglobus fulgidus
Substrates and products: myo-inositol phosphate + H2O -> myo-inositol + phosphate
Inhibitors (-): Ca2+; Li+; 300 mM Na+ or K+have no effect
IC50: 290 mM for Li+ (pH 8.0, 85°C)
Thermal stability: 87 °C (Tm-value)
Crystal structure: crystallized by vapor diffusion using hanging drops of 0.005 ml. The apoenzyme is crystallized in either 0.2 M ammonium nitrate and 30% PEG 3350 or 0.2 M dihydrogen ammonium phosphate and 30% PEG 3350
Cloning: overexpression in Escherichia coli

Singh, N.; Halliday, A.C.; Knight, M.; Lack, N.A.; Lowe, E.; Churchill, G.C. Cloning, expression, purification, crystallization and X-ray analysis of inositol monophosphatase from Mus musculus and Homo sapiens (2012), Acta Crystallogr. Sect. F, 68, 1149-1152.
Organisms: Homo sapiens, Mus musculus
Natural substrates and products: myo-inositol phosphate + H2O -> myo-inositol + phosphate [Mus musculus]
Inhibitors (-): Li+ [Homo sapiens, Mus musculus]
Crystal structure: sitting drop vapor diffusion method, using 40% (w/v) PEG 3350, 0.2 M magnesium formate, at 22°C [Homo sapiens, Mus musculus]
Cloning: expressed in Escherichia coli BLR (DE3) pLysS cells [Homo sapiens, Mus musculus]
Purification: Q Sepharose column chromatography, Mono Q column chromatography, and Sephadex 75 gel filtration [Homo sapiens, Mus musculus]

Wang, F.K.; Latifi, A.; Chen, W.L.; Zhang, C.C. The inositol monophosphatase All2917 (IMPA1) is involved in osmotic adaptation in Anabaena sp. PCC7120 (2012), Environ. Microbiol. Rep., 4, 622-632.
Organisms: Anabaena sp., Anabaena sp. PCC 7120
Natural substrates and products: myo-inositol phosphate + H2O -> myo-inositol + phosphate (highest activity) [Anabaena sp., Anabaena sp. PCC 7120]
Substrates and products: the enzyme shows 5-20% activity for D-myo-inositol 1,4-bisphophate, D-fructose 1,6-diphosphate, 3'-phosphoadenosine 5'-phosphate, 3'-phospho phosphoadenosine-5?-phosphosulfate, ATP, AMP, ADP and NADP+ compared to myo-inositol phosphate [Anabaena sp., Anabaena sp. PCC 7120]
Metals and ions: Mg2+ (dependent on, 1 mM is the optimum concentration) [Anabaena sp.]
Inhibitors (-): Li+ (IMPA1 is moderately sensitive to lithium) [Anabaena sp.]; not inhibited by Na+ or K+ [Anabaena sp.]
IC50: 5 mM for Li+ (at pH 8.0 and 30°C) [Anabaena sp.]
Function: physiological function (the enzyme is involved in osmotic adaptation against stress caused by sucrose or sorbitol) [Anabaena sp.]
Expression: up-regulated (the transcription of the enzyme is significantly upregulated upon sucrose-mediated osmotic stress (treatment with 500 mM sucrose for up to 4 h)) [Anabaena sp.]
pH optimum: 8 [Anabaena sp.]
Temperature optimum: 30 °C [Anabaena sp.]
Cloning: expressed in Escherichia coli BL21(DE3) cells [Anabaena sp.]
Purification: Ni-affinity column chromatography [Anabaena sp.]

Dutta, A.; Bhattacharyya, S.; Dutta, D.; Das, A.K. Structural elucidation of the binding site and mode of inhibition of Li+ and Mg2+ in inositol monophosphatase (2014), FEBS J., 281, 5309-5324.
Organisms: Staphylococcus aureus, Staphylococcus aureus MSSA476
Natural substrates and products: myo-inositol phosphate + H2O -> myo-inositol + phosphate [Staphylococcus aureus, Staphylococcus aureus MSSA476]
Metals and ions: Mg2+ (dependent on, contains three Mg2+ ions in the active site) [Staphylococcus aureus]
Inhibitors (-): Li+ (competitive inhibitor of the cofactor Mg2+) [Staphylococcus aureus]; Mg2+ (uncompetitive inhibitor at high concentrations) [Staphylococcus aureus]; myo-inositol (non-competitive inhibition) [Staphylococcus aureus]; PO43- (competitive inhibition) [Staphylococcus aureus]
Ki: 81 mM for Li+ (pH and temperature not specified in the publication) [Staphylococcus aureus]; 88 mM for Mg2+ (pH and temperature not specified in the publication) [Staphylococcus aureus]
Crystal structure: hanging drop vapor diffusion method, using 0.2 M MgCl2, 0.1 M Na/HEPES pH 8.0, 18% (w/v) poly(ethyleneglycol) 3350 [Staphylococcus aureus]
Purification: Ni-NTA affinity column chromatography [Staphylococcus aureus]

Kimata, T.; Tanizawa, Y.; Can, Y.; Ikeda, S.; Kuhara, A.; Mori, I. Synaptic polarity depends on phosphatidylinositol signaling regulated by myo-inositol monophosphatase in Caenorhabditis elegans (2012), Genetics, 191, 509-521.
Organisms: Caenorhabditis elegans
Natural substrates and products: myo-inositol phosphate + H2O -> myo-inositol + phosphate
Substrates and products: phosphatidylinositol 4,5-bisphosphate + H2O -> ?
Inhibitors (-): Li+ (lithium impairs neuronal phosphatidylinositol 4,5-bisphosphate synthesis through inhibition of the enzyme)
Function: malfunction (mutations that degrade membrane phosphatidylinositol 4,5-bisphosphate suppress the synaptic defects of the enzyme mutants and confer resistance to lithium treatment); physiological function (the enzyme is essential for polarized localization of synaptic molecules)

Haimovich, A.; Eliav, U.; Goldbourt, A. Determination of the lithium binding site in inositol monophosphatase, the putative target for lithium therapy, by magic-angle-spinning solid-state NMR (2012), J. Am. Chem. Soc., 134, 5647-5651.
Organisms: Escherichia coli
Natural substrates and products: myo-inositol phosphate + H2O -> myo-inositol + phosphate
Metals and ions: Mg2+ (required)
Inhibitors (-): Li+ (strongly inhibited by Li+ (complete inhibition at 2 mM)); Mg2+ (activity is significantly reduced at high concentrations of Mg2+)
Cloning: expressed in Escherichia coli BL21(DE3) cells
Purification: Q sepharose column chromatography

Lu, S.; Huang, W.; Li, X.; Huang, Z.; Liu, X.; Chen, Y.; Shi, T.; Zhang, J. Insights into the role of magnesium triad in myo-inositol monophosphatase: metal mechanism, substrate binding, and lithium therapy (2012), J. Chem. Inf. Model., 52, 2398-2409.
Organisms: Bos taurus
Natural substrates and products: myo-inositol phosphate + H2O -> myo-inositol + phosphate
Metals and ions: Mg2+ (3 Mg2+ ions are required for inositol monophosphate hydrolysis)
Inhibitors (-): Li+

Wang, X.; Hirao, H. ONIOM (DFT:MM) study of the catalytic mechanism of myo-inositol monophosphatase: essential role of water in enzyme catalysis in the two-metal mechanism (2013), J. Phys. Chem. B, 117, 833-842.
Organisms: Bos taurus
Natural substrates and products: myo-inositol phosphate + H2O -> myo-inositol + phosphate
Metals and ions: Mg2+ (contains 3 Mg2+ ions)
Inhibitors (-): Li+; Mg2+ (inhibitory at high concentrations)
Subunits: dimer

Lu, Y.; Wang, L.; Teng, F.; Zhang, J.; Hu, M.; Tao, Y. Production of myo-inositol from glucose by a novel trienzymatic cascade of polyphosphate glucokinase, inositol 1-phosphate synthase and inositol monophosphatase (2018), Enzyme Microb. Technol., 112, 1-5 .
Organisms: Escherichia coli
Application: synthesis (construction of a pathway to produce inositol from glucose using polyphosphate glucokinase PPGK from Arthrobacter sp. OY3WO11, inositol 1-phosphate synthase IPS from Trypanosoma brucei TREU927 and inositol monophosphatase IMP Escherichia coli, all expressed in Escherichia coli. The conversion ratio from glucose to inositol reaches 90%); synthesis (production of myo-inositol from glucose by a novel trienzymatic cascade of polyphosphate glucokinase, inositol 1-phosphate synthase and inositol monophosphatase. myo-Inositol (inositol) is important in the cosmetics, pharmaceutical and functional food industries. The conversion ratio from glucose to inositol reaches 90%, which is promising for the enzymatic synthesis of inositol without ATP supplementation)

Goswami, R.; Bondoc, J.M.G.; Wheeler, P.R.; Jafari, A.; Gonzalez, T.; Mehboob, S.; Movahedzadeh, F. Inositol monophosphatase A bifunctional enzyme in Mycobacterium smegmatis (2018), ACS Omega, 3, 13876-13881 .
Organisms: Mycolicibacterium smegmatis, Mycolicibacterium smegmatis ATCC 700084
Substrates and products: inositol 1-phosphate + H2O -> inositol + phosphate [Mycolicibacterium smegmatis, Mycolicibacterium smegmatis ATCC 700084]
KM: 0.0115 mM for Inositol 1-phosphate (pH 8.0, 23°C) [Mycolicibacterium smegmatis]
Variants: D221A (loss of 60-70% of activity for both FBPase and IMPase activities) [Mycolicibacterium smegmatis]; G94A/T95A (mutations partially restore the IMPase activity compared to the single mutants) [Mycolicibacterium smegmatis]; T95A (about 60% loss of both FBPase and IMPase activities) [Mycolicibacterium smegmatis]; T95S (about 35% loss of both FBPase and IMPase activities) [Mycolicibacterium smegmatis]; W220A (loss of 60-70% of activity for both FBPase and IMPase activities) [Mycolicibacterium smegmatis]; W220A/D221A (mutations reduces both FBPase and IMPase activity drastically) [Mycolicibacterium smegmatis]

Kraft, L.; Roe, S.M.; Gill, R.; Atack, J.R. Co-crystallization of human inositol monophosphatase with the lithium mimetic L-690,330 (2018), Acta Crystallogr. Sect. D, 74, 973-978 .
Organisms: Homo sapiens
Inhibitors (-): L-690330 (bisphosphonate substrate-based inhibitor)
Crystal structure: structure in complex with inhibitor L-690330 and manganese ions, at 1.39 A resolution. Presence of L-690330 significantly increases the thermal stability of IMPase

Murry, R.; Kniemeyer, O.; Krause, K.; Saiardi, A.; Kothe, E. Crosstalk between Ras and inositol phosphate signaling revealed by lithium action on inositol monophosphatase in Schizophyllum commune (2019), Adv. Biol. Regul., 72, S2212 .
Organisms: Schizophyllum commune
Inhibitors (-): Li+ (presence of lithium reduces IMPase activity by 20% and 60% in the wild type and in the constitutively active Ras1 mutant, respectively)
Function: physiological function (presence of a crosstalk between Ras signaling and inositol phosphate signaling by inositol monophosphatase. Constitutively active Ras1 leads to the repression of IMPase transcription and lithium inhibition of IMPase activity is compensated by the induction of IMPase at transcriptome level. Presence of lithium induces a considerable shift to inositol phosphate metabolism leading to a massive increase in the level of higher phosphorylated inositol species up to the inositol pyrophosphates)
Expression: down-regulated (Ras1 activation in the ras1G12V mutant dramatically represses Imp1 expression)

Rafikov, R.; McBride, M.L.; Zemskova, M.; Kurdyukov, S.; McClain, N.; Niihori, M.; Langlais, P.R.; Rafikova, O. Inositol monophosphatase 1 as a novel interacting partner of RAGE in pulmonary hypertension (2019), Am. J. Physiol. Lung Cell Mol. Physiol., 316, L428-L444 .
Organisms: Rattus norvegicus
Function: physiological function (ImpA1 is a pulmonary arterial hypertension-specific interacting partner of receptor for advanced glycation end products, RAGE. RAGE/IMPA1 form a complex in the pulmonary artery wall. A threefold increase in glucose 6-phosphate levels in lungs of pulmonary arterial hypertension rats correlates with accumulation of phosphatidylinositol (3,4,5)-trisphosphate, membrane translocation of phosphatidylinositol-3-kinase, and a threefold increase in membrane Akt levels and Akt phosphorylation)

Nourbakhsh, A.; Collakova, E.; Gillaspy, G. Characterization of the inositol monophosphatase gene family in Arabidopsis (2015), Front. Plant Sci., 5, 725 .
Organisms: Arabidopsis thaliana
Substrates and products: D-galactose 1-phosphate + H2O -> D-galactose + phosphate (105% of the activity with D-myo-inositol 1-phosphate); D-myo-inositol 1-phosphate + H2O -> D-myo-inositol + phosphate; D-myo-inositol 2-phosphate + H2O -> D-myo-inositol + phosphate (18.8% of the activity with D-myo-inositol 1-phosphate); D-myo-inositol 3-phosphate + H2O -> D-myo-inositol + phosphate (17.8% of the activity with D-myo-inositol 1-phosphate); glycerol 2-phosphate + H2O -> glycerol + phosphate (39.7% of the activity with D-myo-inositol 1-phosphate)
Metals and ions: Mg2+ (assay in presence of 3 mM)
KM: 0.18 mM for D-myo-Inositol 1-phosphate (pH 9.0, 25°C); 0.45 mM for D-galactose 1-phosphate (pH 9.0, 25°C)
kcat: 0.6 s-1 for D-myo-Inositol 1-phosphate (pH 9.0, 25°C); 2.4 s-1 for D-galactose 1-phosphate (pH 9.0, 25°C)
kcat/KM: 3.3 mM-1 s-1 for D-myo-Inositol 1-phosphate (pH 9.0, 25°C); 5.3 mM-1 s-1 for D-galactose 1-phosphate (pH 9.0, 25°C)
Function: physiological function (gene expression is essential for viability)
Localisation: chloroplast
Source tissue: expression is restricted to above-ground tissues
Subunits: x * 65000, SDS-PAGE, recombinant GST-fusion protein
pH optimum: 9

Ruszkowski, M.; Dauter, Z. Structural studies of Medicago truncatula histidinol phosphate phosphatase from inositol monophosphatase superfamily reveal details of penultimate step of histidine biosynthesis in plants (2016), J. Biol. Chem., 291, 9960-9973 .
Organisms: Medicago truncatula
Substrates and products: L-histidinol phosphate + H2O -> L-histidinol + phosphate; no substrate: D-myo-inositol-1-phosphate
Metals and ions: Mg2+ (required, optimum concentration 5 mM)
Inhibitors (-): CO2 (enzyme dimers in the presence of CO2 or formaldehyde form mutual, methylene-bridged cross-links between Lys158 and Cys245 residues); formaldehyde (enzyme dimers in the presence of CO2 or formaldehyde form mutual, methylene-bridged cross-links between Lys158 and Cys245 residues); Li+
IC50: 5.5 mM for Li+ (pH 8.4, 23°C)
KM: 0.263 mM for L-histidinol phosphate (pH 8.4, 23°C)
kcat: 3.6 s-1 for L-histidinol phosphate (pH 8.4, 23°C)
kcat/KM: 13.7 mM-1 s-1 for L-histidinol phosphate (pH 8.4, 23°C)
Post-translational modification: proteolytic modification (sequence contains a N-terminal signal peptide. The cleavage is predicted to occur between Arg51 and Ala52)
pH optimum: 8.4
Crystal structure: structures of complexes with L-histidinol 1-phosphate, L-histidinol, and phosphate as well as the structure showing the cross-linking between two enzyme molecules. The enzymatic reaction requires Mg2+ cations and is catalyzed mainly by amino acid residues from the N-terminal domain. The C-terminal domain is responsible for the substrate specificity

Nakatsu, F.; Messa, M.; Nandez, R.; Czapla, H.; Zou, Y.; Strittmatter, S.M.; De Camilli, P. Sac2/INPP5F is an inositol 4-phosphatase that functions in the endocytic pathway (2015), J. Cell Biol., 209, 85-95 .
Organisms: Mus musculus
Substrates and products: selctive for phosphatidylinositol 4-phosphate, no reaction with other phosphatidylinositols tested; phosphatidylinositol 4-phosphate + H2O -> phosphatidylinositol + phosphate
Function: physiological function (Sac2/INPP5F interacts with 5-phosphatase OCRL which is potentiated by Rab5. Rab5 activity is required to recruit Sac2/INPP5F to endosomes)
Localisation: membrane (colocalizes with 5-phosphatase OCRL on endocytic membranes including vesicles formed by clathrin-mediated endocytosis, macropinosomes, and Rab5 endosomes)
Variants: D460N (loss of activity with phosphatidylinositol 4-phosphate)

Agam, G.; Almog, O. Calbindin D28k and S100B have a similar interaction site with the lithium-inhibitable enzyme inositol monophosphatase-1 a new drug target site (2015), J. Med. Chem., 58, 2042-2044 .
Organisms: Homo sapiens
Activators (+): calbindin D28k; calcium binding protein S100B
Crystal structure: compared of an in silico model of the IMPase-1/calbindin complex with the crystal structure of calcium binding protein S100B. Calbindin and S100B activate IMPase-1 in a similar mode

Figueiredo, T.; Melo, U.S.; Pessoa, A.L.; Nobrega, P.R.; Kitajima, J.P.; Rusch, H.; Vaz, F.; Lucato, L.T.; Zatz, M.; Kok, F.; Santos, S. A homozygous loss-of-function mutation in inositol monophosphatase 1 (IMPA1) causes severe intellectual disability (2016), Mol. Psychiatry, 21, 1125-1129 .
Organisms: Homo sapiens
Variants: a homozygous variant consisting of a 5-bp duplication leads to a frameshift and a premature stop codon (p.Ser165Trpfs*10) that cosegregates with the disease of intellectual disability in 26 genotyped family members
Application: medicine (a homozygous variant consisting of a 5-bp duplication leads to a frameshift and a premature stop codon (p.Ser165Trpfs*10) that cosegregates with the disease of intellectual disability in 26 genotyped family members)

Ferruz, N.; Tresadern, G.; Pineda-Lucena, A.; De Fabritiis, G. Multibody cofactor and substrate molecular recognition in the myo-inositol monophosphatase enzyme (2016), Sci. Rep., 6, 30275 .
Organisms: Homo sapiens
Metals and ions: Mg2+ (enzyme depends on 3 Mg2+ ions as cofactor for its catalytic activity. The first and second Mg2+ ions identify the binding pocket with fast kinetics whereas the third ion presents a much higher energy barrier. Substrate binding can occur in cooperation with cofactor, or alone to a binary or ternary cofactor-IMPase complex)

Enzyme: EC 3.1.3.25: inositol-phosphate phosphatase.
Kalujnaia 2010, Protein: gene Impa1
Kalujnaia 2010, Names used: IMPA1; inositol monophosphatase
Fujita 2011, Protein: gene IMPA2
Fujita 2011, Names used: IMPA2; myo-inositol monophosphatase 2
Sato 2011, Protein: HISN7 (Q6NPM8), IMPL1 (Q94F00), VTC4 (Q9M8S8) (HISN7 (Q6NPM8): IMPL2; ecotype Columbia-0, genes IMPL1, IMPL2, and VTC4; IMPL1 (Q94F00): IMPL1; ecotype Columbia-0, genes IMPL1, IMPL2, and VTC4; VTC4 (Q9M8S8): VTC4; ecotype Columbia-0, genes IMPL1, IMPL2, and VTC4)
Sato 2011, Names used: IMP; myo-inositol monophosphatase
Li 2010, Names used: IMPase; inositol monophosphatase; MJ0109
Stieglitz 2002, Protein: suhB (O30298)
Stieglitz 2002, Names used: AF2372; IMPase/FBPase; SuhB
Singh 2012, Protein: IMPA1 (P29218) [Homo sapiens]; Impa1 (O55023) [Mus musculus]
Singh 2012, Names used: IMPase 1 [Homo sapiens, Mus musculus]; inositol monophosphatase [Homo sapiens, Mus musculus]
Wang 2012, Names used: All2917 [Anabaena sp.]; IMPA1 [Anabaena sp.]; IMPase [Anabaena sp.]; inositol monophosphatase [Anabaena sp.]
Dutta 2014, Protein: A0A1I9GET0 [Staphylococcus aureus, Staphylococcus aureus MSSA476]
Dutta 2014, Names used: IMPase I [Staphylococcus aureus]; inositol monophosphatase [Staphylococcus aureus]
Kimata 2012, Names used: IMPase; myo-inositol monophosphatase
Haimovich 2012, Names used: IMPase; inositol monophosphatase; SuhB
Lu 2012, Protein: IMPA1 (P20456)
Lu 2012, Names used: IMPase
Wang 2013, Protein: IMPA1 (P20456)
Wang 2013, Names used: IMPase; inositol monophosphatase
Lu 2018, Names used: IMP; inositol monophsphatase
Goswami 2018, Protein: impA (A0QX86) (bifunctional enzyme,also functions as a fructose-1,6-bisphosphatase, EC 3.1.3.11) [Mycolicibacterium smegmatis, Mycolicibacterium smegmatis ATCC 700084]
Goswami 2018, Names used: ImpA [Mycolicibacterium smegmatis]; IMPase A [Mycolicibacterium smegmatis]
Kraft 2018, Protein: IMPA1 (P29218)
Kraft 2018, Names used: IMPA1
Murry 2019, Names used: Imp1
Rafikov 2019, Protein: Impa1 (P97697)
Rafikov 2019, Names used: IMPA1
Nourbakhsh 2015, Protein: IMPL1 (Q94F00) (isoform Impl1)
Nourbakhsh 2015, Names used: Impl1
Ruszkowski 2016, Protein: MTR_3g117220 (G7J7Q5)
Ruszkowski 2016, Names used: 11419457
Nakatsu 2015, Protein: Inpp5f (Q8CDA1) (isoform INPP5f)
Nakatsu 2015, Names used: INPP5f; Sac2
Agam 2015, Protein: CALB1 (P05937)
Figueiredo 2016, Protein: IMPA1 (P29218)
Figueiredo 2016, Names used: IMPA1
Ferruz 2016, Protein: IMPA1 (P29218)